39S mitochondrial large ribosomal subunit
Organism: Homo sapiens
Complex Portal accession: CPX-5226
Also called: mt-LSU; mitoribosome large subunit

Component of the ribosome, the site of protein biosynthesis resulting from translation of messenger RNA (mRNA). Responsible for the catalytic activity of the ribosome, the peptidyltransferase activity required to catalyze peptide bond formation. The mitochondrial ribosome (mitoribosome) is responsible for the synthesis of mitochondrial genome-encoded proteins, including at least some of the essential transmembrane subunits of the mitochondrial respiratory chain. All proteins synthesized by human mitoribosomes are hydrophobic, integral membrane proteins and some require prosthetic groups for folding and functioning. The mitoribosomes are tethered to the mitochondrial inner membrane and translation products are cotranslationally integrated into the membrane. The inner membrane protein MRPL45 aligns the mitochondrial peptide exit tunnel with the membrane insertion machinery and supports the transfer of the mitochondrial nascent peptides towards the membrane. Mutations in mitochondrial ribosome subunits have been found associated to cardiomyopathies, developmental abnormalities, cancer and hearing loss (ototoxicity).

Properties: The mitoribosome has a sedimentation coefficient of 55S and consists of a large 39S (LSU) and small 28S subunit (SSU)(CPX-5225). These subunits contain a 16S rRNA and 12S rRNA respectively, and no 5S rRNA. They differ from cytoplasmic and bacterial ribosomes in having a high protein to RNA ratio: 80 proteins, of which 36 are specific to mitochondria. Unlike their cytoplasmic counterparts, human mitoribosomes are permanently tethered to the mitochondrial inner membrane through the LSU. A distinct lateral protuberance called the stalk is located on the large ribosomal subuniit and plays a central role in the ribosome-mediated stimulation of translation factor-dependent GTP hydrolysis.

Gene Ontology: mitochondrial large ribosomal subunit (GO:0005762); mitochondrial inner membrane (GO:0005743); peptidyltransferase activity (GO:0000048); translation regulator activity (GO:0045182); mitochondrial translation (GO:0032543)

Components:
1. MRPL33 (Large ribosomal subunit protein bL33m, UniProt O75394)
2. MRPL3 (Large ribosomal subunit protein uL3m, UniProt P09001)
3. MRPL19 (Large ribosomal subunit protein bL19m, UniProt P49406)
4. MRPL12 (Large ribosomal subunit protein bL12m, UniProt P52815)
5. MRPL28 (Large ribosomal subunit protein bL28m, UniProt Q13084)
6. MRPL49 (Large ribosomal subunit protein mL49, UniProt Q13405)
7. MRPL58 (Large ribosomal subunit protein mL62, UniProt Q14197)
8. MRPL23 (Large ribosomal subunit protein uL23m, UniProt Q16540)
9. MRPL51 (Large ribosomal subunit protein mL51, UniProt Q4U2R6)
10. MRPL2 (Large ribosomal subunit protein uL2m, UniProt Q5T653)
11. MRPL54 (Large ribosomal subunit protein mL54, UniProt Q6P161)
12. MRPL14 (Large ribosomal subunit protein uL14m, UniProt Q6P1L8)
13. MRPL21 (Large ribosomal subunit protein bL21m, UniProt Q7Z2W9)
14. MRPL55 (Large ribosomal subunit protein mL55, UniProt Q7Z7F7)
15. MRPL10 (Large ribosomal subunit protein uL10m, UniProt Q7Z7H8)
16. MRPL52 (Large ribosomal subunit protein mL52, UniProt Q86TS9)
17. MRPL41 (Large ribosomal subunit protein mL41, UniProt Q8IXM3)
18. MRPL50 (Large ribosomal subunit protein mL50, UniProt Q8N5N7)
19. MRPL43 (Large ribosomal subunit protein mL43, UniProt Q8N983)
20. GADD45GIP1 (Large ribosomal subunit protein mL64, UniProt Q8TAE8)
21. MRPL30 (Large ribosomal subunit protein uL30m, UniProt Q8TCC3)
22. MRPL24 (Large ribosomal subunit protein uL24m, UniProt Q96A35)
23. MRPL38 (Large ribosomal subunit protein mL38, UniProt Q96DV4)
24. MRPL53 (Large ribosomal subunit protein mL53, UniProt Q96EL3)
25. MRPL48 (Large ribosomal subunit protein mL48, UniProt Q96GC5)
26. MRPL34 (Large ribosomal subunit protein bL34m, UniProt Q9BQ48)
27. MRPL57 (Large ribosomal subunit protein mL63, UniProt Q9BQC6)
28. MRPL45 (Large ribosomal subunit protein mL45, UniProt Q9BRJ2)
29. MRPL32 (Large ribosomal subunit protein bL32m, UniProt Q9BYC8)
30. MRPL20 (Large ribosomal subunit protein bL20m, UniProt Q9BYC9)
31. MRPL13 (Large ribosomal subunit protein uL13m, UniProt Q9BYD1)
32. MRPL9 (Large ribosomal subunit protein bL9m, UniProt Q9BYD2)
33. MRPL4 (Large ribosomal subunit protein uL4m, UniProt Q9BYD3)
34. MRPL1 (Large ribosomal subunit protein uL1m, UniProt Q9BYD6)
35. MRPL37 (Large ribosomal subunit protein mL37, UniProt Q9BZE1)
36. MRPL18 (Large ribosomal subunit protein uL18m, UniProt Q9H0U6)
37. MRPL46 (Large ribosomal subunit protein mL46, UniProt Q9H2W6)
38. MRPL44 (Large ribosomal subunit protein mL44, UniProt Q9H9J2)
39. MRPL47 (Large ribosomal subunit protein uL29m, UniProt Q9HD33)
40. MRPS30 (Large ribosomal subunit protein mL65, UniProt Q9NP92)
41. MRPL40 (Large ribosomal subunit protein mL40, UniProt Q9NQ50)
42. MRPL17 (Large ribosomal subunit protein bL17m, UniProt Q9NRX2)
43. MRPS18A (Large ribosomal subunit protein mL66, UniProt Q9NVS2)
44. MRPL22 (Large ribosomal subunit protein uL22m, UniProt Q9NWU5)
45. MRPL16 (Large ribosomal subunit protein uL16m, UniProt Q9NX20)
46. MRPL39 (Large ribosomal subunit protein mL39, UniProt Q9NYK5)
47. MRPL35 (Large ribosomal subunit protein bL35m, UniProt Q9NZE8)
48. MRPL15 (Large ribosomal subunit protein uL15m, UniProt Q9P015)
49. MRPL36 (Large ribosomal subunit protein bL36m, UniProt Q9P0J6)
50. MRPL27 (Large ribosomal subunit protein bL27m, UniProt Q9P0M9)
51. MRPL11 (Large ribosomal subunit protein uL11m, UniProt Q9Y3B7)
52. MRPL42 (Large ribosomal subunit protein mL42, UniProt Q9Y6G3)
53. RNA URS000047A7F4_9606
54. RNA URS000080E36F_9606

Disease: Cardiomyopathy [EFO:0000318]: A disease of the heart muscle or myocardium proper. Cardiomyopathies may be classified as either primary or secondary, on the basis of etiology, or on the pathophysiology of the lesion: hypertrophic, dilated, or restrictive.; Cancer [MONDO:0004992]: A tumor composed of atypical neoplastic, often pleomorphic cells that invade other tissues. Malignant neoplasms often metastasize to distant anatomic sites and may recur after excision. The most common malignant neoplasms are carcinomas (adenocarcinomas or squamous cell carcinomas), Hodgkin and non-Hodgkin lymphomas, leukemias, melanomas, and sarcomas.; Ototoxicity [EFO:0006951]: damage to the ear, specifically the cochlea or auditory nerve as a result of some toxic stimulus, eg from a drug. Ototoxicity can result in hearing loss.
PDB structures: 3j7y
EMDB maps: EMD-2762
hu.MAP: huMAP3_03105.1, huMAP3_00979.1, huMAP3_01022.1, huMAP3_04686.1, huMAP3_02630.1, huMAP3_05290.1, huMAP3_02439.1, huMAP3_00706.1
Evidence: biological system reconstruction evidence based on inference from background scientific knowledge used in manual assertion (ECO:0005547)
References: PMID 26789594, PMID 27023846, PMID 25838379